Sialuria or French Type Sialuria
Source: PathBank, through Pathway Commons. Organism: Homo sapiens.
Pathway Commons derived these pairs by rule from the database's reactions. Any PMIDs belong to those reactions, and may not test the pair.

Relations between its molecules:
AMDHD2 catalyses a step that precedes the step catalysed by GNPDA1 [PMID 9438414, 9714720, 12616532, 12965206, 21073341, 22692205]; GNPNAT1 [PMID 18675810, 21073341, 22692205].
CHIT1 catalyses a step that precedes the step catalysed by HEXA.
GFPT1 catalyses a step that precedes the step catalysed by GNPDA1 [PMID 1460020, 9438414, 9714720, 10198162, 11842094, 12616532 and 2 more]; GNPNAT1 [PMID 1460020, 10198162, 11842094, 18675810, 21310273].
GNE catalyses a step that precedes the step catalysed by NANS [PMID 7252518, 10330343, 10334995, 10431835, 10749855, 11308027 and 6 more]; RENBP [PMID 10330343, 10431835, 12499362].
GNPDA1 catalyses a step that precedes the step catalysed by GFPT1 [PMID 1460020, 9438414, 9714720, 10198162, 11842094, 12616532 and 2 more].
GNPNAT1 catalyses a step that precedes the step catalysed by AMDHD2, NAGK; PGM3 [PMID 11004509, 12174217, 18675810].
NAGK catalyses a step that precedes the step catalysed by AMDHD2 [PMID 10824116]; PGM3 [PMID 10824116, 11004509]; RENBP.
NANP catalyses a step that precedes the step catalysed by NPL.
NANS catalyses a step that precedes the step catalysed by NANP [PMID 10749855, 16237198]; NPL.
NPL catalyses a step that precedes the step catalysed by GNE, RENBP.
PGM3 catalyses a step that precedes the step catalysed by AMDHD2 [PMID 11004509]; NAGK; UAP1 [PMID 8025165, 9603950, 11004509, 11707391, 12174217].
RENBP catalyses a step that precedes the step catalysed by GNE [PMID 10330343, 10431835, 11308027, 12499362]; NAGK [PMID 9990133, 10330343, 10431835, 10824116, 11308027, 11726282 and 3 more]; NANS.
UAP1 catalyses a step that precedes the step catalysed by GNE [PMID 7252518, 8025165, 9603950, 10330343, 10334995, 10431835 and 7 more].
Chitobiose is consumed under control of HEXA.
acetyl-CoA is consumed under control of GNPNAT1.
Each of ATP, beta-D-fructofuranose, 2-amino-2-deoxy-D-glucopyranose is consumed under control of HK1.
UTP is consumed under control of UAP1.
N-acetyl-D-glucosamine 6-phosphate is consumed under control of AMDHD2, NAGK, PGM3.
alpha-D-glucosamine 6-phosphate is consumed under control of GNPDA1 [PMID 9438414, 12616532, 12965206]; GNPNAT1 [PMID 18675810].
keto-D-fructose 6-phosphate is consumed under control of GFPT1.
UDP-N-acetyl-alpha-D-glucosamine is consumed under control of GNE.
Each of CMP-N-acetyl-beta-neuraminic acid, CTP is consumed under control of CMAS.
chitin is consumed under control of CHIT1 [PMID 11085997].
L-glutamine is consumed under control of GFPT1 [PMID 1460020, 10198162, 11842094].
N-acetylneuraminic acid 9-phosphate is consumed under control of NANP [PMID 16237198]; NANS.
Each of phosphoenolpyruvic acid, N-acetyl-alpha-D-mannosamine 6-phosphate is consumed under control of NANS.
N-acetyl-beta-neuraminic acid is consumed under control of CMAS, NPL.
N-acetyl-D-glucosamine is consumed under control of NAGK, RENBP.
N-acetyl-beta-D-mannosamine is consumed under control of GNE, NANS, RENBP.
2-acetamido-2-deoxy-D-glucopyranose 1-phosphate is consumed under control of PGM3 [PMID 11004509]; UAP1 [PMID 9603950].
Chitobiose is used to produce N-acetyl-D-glucosamine.
acetyl-CoA is used to produce Coenzyme A, N-acetyl-D-glucosamine 6-phosphate.
Each of ATP, beta-D-fructofuranose is used to produce ADP, keto-D-fructose 6-phosphate.
UTP is used to produce UDP-N-acetyl-alpha-D-glucosamine.
N-acetyl-D-glucosamine 6-phosphate is used to produce 2-acetamido-2-deoxy-D-glucopyranose 1-phosphate, ATP, N-acetyl-D-glucosamine, acetic acid, alpha-D-glucosamine 6-phosphate.
alpha-D-glucosamine 6-phosphate is used to produce Coenzyme A, N-acetyl-D-glucosamine 6-phosphate, ammonia, keto-D-fructose 6-phosphate.
Each of keto-D-fructose 6-phosphate, L-glutamine is used to produce L-glutamic acid, alpha-D-glucosamine 6-phosphate.
UDP-N-acetyl-alpha-D-glucosamine is used to produce N-acetyl-beta-D-mannosamine, UDP.
CMP-N-acetyl-beta-neuraminic acid is used to produce CTP, N-acetyl-beta-neuraminic acid.
chitin is used to produce Chitobiose, N-acetyl-D-glucosamine.
CTP is used to produce CMP-N-acetyl-beta-neuraminic acid.
N-acetylneuraminic acid 9-phosphate is used to produce N-acetyl-alpha-D-mannosamine 6-phosphate, N-acetyl-beta-neuraminic acid, phosphoenolpyruvic acid.
phosphoenolpyruvic acid is used to produce N-acetyl-beta-neuraminic acid, N-acetylneuraminic acid 9-phosphate.
N-acetyl-beta-neuraminic acid is used to produce CMP-N-acetyl-beta-neuraminic acid, N-acetyl-beta-D-mannosamine, pyruvic acid.
2-amino-2-deoxy-D-glucopyranose is used to produce alpha-D-glucosamine 6-phosphate.
N-acetyl-D-glucosamine is used to produce N-acetyl-D-glucosamine 6-phosphate, N-acetyl-beta-D-mannosamine.
N-acetyl-alpha-D-mannosamine 6-phosphate is used to produce N-acetylneuraminic acid 9-phosphate.
N-acetyl-beta-D-mannosamine is used to produce N-acetyl-D-glucosamine, N-acetyl-alpha-D-mannosamine 6-phosphate, N-acetyl-beta-neuraminic acid.
2-acetamido-2-deoxy-D-glucopyranose 1-phosphate is used to produce N-acetyl-D-glucosamine 6-phosphate, UDP-N-acetyl-alpha-D-glucosamine.
AMDHD2 controls production of acetic acid; alpha-D-glucosamine 6-phosphate [PMID 21073341, 22692205].
CHIT1 controls production of Chitobiose, N-acetyl-D-glucosamine.
CMAS controls production of CMP-N-acetyl-beta-neuraminic acid [PMID 27380425]; CTP, N-acetyl-beta-neuraminic acid.
GFPT1 controls production of alpha-D-glucosamine 6-phosphate [PMID 1460020, 10198162, 21310273]; L-glutamic acid.
GNE controls production of N-acetyl-alpha-D-mannosamine 6-phosphate, N-acetyl-beta-D-mannosamine, UDP.
GNPDA1 controls production of ammonia, keto-D-fructose 6-phosphate.
GNPNAT1 controls production of Coenzyme A, N-acetyl-D-glucosamine 6-phosphate.
HEXA controls production of N-acetyl-D-glucosamine.
HK1 controls production of ADP, alpha-D-glucosamine 6-phosphate, keto-D-fructose 6-phosphate.
NAGK controls production of N-acetyl-D-glucosamine, N-acetyl-D-glucosamine 6-phosphate.
NANP controls production of N-acetyl-beta-neuraminic acid.
NANS controls production of N-acetylneuraminic acid 9-phosphate [PMID 10749855]; N-acetyl-alpha-D-mannosamine 6-phosphate, N-acetyl-beta-neuraminic acid, phosphoenolpyruvic acid.
NPL controls production of N-acetyl-beta-D-mannosamine, pyruvic acid.
PGM3 controls production of N-acetyl-D-glucosamine 6-phosphate; 2-acetamido-2-deoxy-D-glucopyranose 1-phosphate [PMID 11004509].
RENBP controls production of N-acetyl-D-glucosamine, N-acetyl-beta-D-mannosamine.
UAP1 controls production of UDP-N-acetyl-alpha-D-glucosamine.
acetyl-CoA reacts with alpha-D-glucosamine 6-phosphate.
ATP reacts with beta-D-fructofuranose.
UTP reacts with 2-acetamido-2-deoxy-D-glucopyranose 1-phosphate.
N-acetyl-D-glucosamine 6-phosphate reacts with ADP.
keto-D-fructose 6-phosphate reacts with L-glutamine.
CMP-N-acetyl-beta-neuraminic acid reacts with diphosphate(4-).
CTP reacts with N-acetyl-beta-neuraminic acid.
phosphate(3-) reacts with N-acetylneuraminic acid 9-phosphate.
phosphoenolpyruvic acid reacts with N-acetyl-alpha-D-mannosamine 6-phosphate, N-acetyl-beta-D-mannosamine.
SLC17A5 controls transport of the chemical N-acetyl-beta-neuraminic acid.

Genes (17): AMDHD2, CHIT1, CMAS, GFPT1, GNE, GNPDA1, GNPNAT1, HEXA, HK1, NAGK, NANP, NANS, NPL, PGM3, RENBP, SLC17A5, UAP1
Small molecules (30): 2-acetamido-2-deoxy-D-glucopyranose 1-phosphate; 2-amino-2-deoxy-D-glucopyranose; ADP; ATP; CMP-N-acetyl-beta-neuraminic acid; CTP; Chitobiose; Coenzyme A; L-glutamic acid; L-glutamine; N-acetyl-D-glucosamine; N-acetyl-D-glucosamine 6-phosphate; N-acetyl-alpha-D-mannosamine 6-phosphate; N-acetyl-beta-D-mannosamine; N-acetyl-beta-neuraminic acid; N-acetylneuraminic acid 9-phosphate; UDP; UDP-N-acetyl-alpha-D-glucosamine; UTP; acetic acid; acetyl-CoA; alpha-D-glucosamine 6-phosphate; ammonia; beta-D-fructofuranose; chitin; diphosphate(4-); keto-D-fructose 6-phosphate; phosphate(3-); phosphoenolpyruvic acid; pyruvic acid